Equation: (S)-3-hydroxybutanoate + 2-oxoglutarate = (R)-2-hydroxyglutarate + acetoacetate
Left side:
- (S)-3-hydroxybutanoate [(S)-3-hydroxybutyrate]: CHEBI:11047; formula C4H7O3, charge -1; SMILES C[C@H](O)CC(=O)[O-]
- 2-oxoglutarate [2-oxoglutarate(2−)]: CHEBI:16810; formula C5H4O5, charge -2; SMILES O=C([O-])CCC(=O)C(=O)[O-]
Right side:
- (R)-2-hydroxyglutarate [(R)-2-hydroxyglutarate(2−)]: CHEBI:15801; formula C5H6O5, charge -2; SMILES O=C([O-])CC[C@@H](O)C(=O)[O-]
- acetoacetate: CHEBI:13705; formula C4H5O3, charge -1; SMILES CC(=O)CC(=O)[O-]
Reaction SMILES (left to right): C[C@H](O)CC(=O)[O-].O=C([O-])CCC(=O)C(=O)[O-]>>O=C([O-])CC[C@@H](O)C(=O)[O-].CC(=O)CC(=O)[O-]
Status: approved, chemically balanced.

Enzymes curated in Swiss-Prot (14 proteins, 14 organisms):
- Homo sapiens (Human): ADHFE1 (Q8IWW8; experimental; PMID:16435184)
- Aedes aegypti (Yellowfever mosquito) (Culex aegypti): AAEL003729 (Q17EN4)
- Anopheles gambiae (African malaria mosquito): AGAP006646 (Q7Q547)
- Bos taurus (Bovine): ADHFE1 (A6QP15)
- Caenorhabditis briggsae: hphd-1 (A8WTJ7; by similarity)
- Caenorhabditis elegans: hphd-1 (Q9U2M4; by similarity)
- Dictyostelium discoideum (Social amoeba): adhfe1 (Q54GJ7)
- Drosophila melanogaster (Fruit fly): T3dh (Q9W265)
- Drosophila pseudoobscura pseudoobscura (Fruit fly): GA17444 (Q28XT3)
- Mus musculus (Mouse): Adhfe1 (Q8R0N6)
- Pongo abelii (Sumatran orangutan) (Pongo pygmaeus abelii): ADHFE1 (Q5RF11)
- Rattus norvegicus (Rat): Adhfe1 (Q4QQW3)
- Xenopus laevis (African clawed frog): adhfe1 (Q08B39)
- Xenopus tropicalis (Western clawed frog) (Silurana tropicalis): adhfe1 (Q6P371)

Literature: PMID:16435184, PMID:3182820

Enzyme classification: EC 1.1.99.24, hydroxyacid-oxoacid transhydrogenase
Cross-references: MetaCyc HYDROXYACID-OXOACID-TRANSHYDROGENASE-RXN; KEGG R03225
Rhea entry RHEA:23048.
